Organism: Mus musculus
Source: miRTarBase
Content: experimentally tested microRNA to target interactions; genes are those of the organism named

Weak evidence from HITS-CLIP, PMID 21258322 (2):
Pi15, Zfp282

Weak evidence from HITS-CLIP, PMID 23142080 (2):
Hycc2 Lmo7

Weak evidence from HITS-CLIP, PMID 23597149 (1):
- Mllt1 (myeloid/lymphoid or mixed-lineage leukemia; translocated to, 1)

Weak evidence from HITS-CLIP, PMID 25083871 (4):
Trp63 Vmn2r123 Dpysl2 Sub1

microRNA: mmu-miR-3061-3p
